Automatic matches of the figure's words to Homo sapiens gene names (unchecked): CXCR4, SRC, PREX1, GRK2

Caption: GRK2 mediates TCR-induced transactivation of CXCR4 and TCR–CXCR4 complex formation required for PI3Kγ/PREX1 signaling and robust T cell cytokine secretion. Our proposed model is that TCR/CD3 stimulation results in the activation of GRK2 through Tyr phosphorylation by an Src kinase. GRK2 then transactivates CXCR4 by phosphorylation of CXCR4–Ser-339, which drives TCR–CXCR4 complex formation. TCR–CXCR4 complexes induce PREX1 localization to the plasma membrane via a mechanism requiring PI3Kγ. Activation of the PREX1-signaling pathway downstream of the TCR–CXCR4 complex results in mRNA stabilization and thus robust IL-2 and IL-10 production.
Paper: GRK2 mediates TCR-induced transactivation of CXCR4 and TCR–CXCR4 complex formation that drives PI3Kγ/PREX1 signaling and T cell cytokine secretion. Brittney A. Dinkel, et al. J Biol Chem. 2018 Sep 7;293(36):14022-14039. PMC6130939, F11
Pathway figure: GRK2 mediates TCR-induced transactivation of CXCR4 and TCR–CXCR4 complex formation required for PI3KG/PREX1 signaling and robust T cell cytokine secretion
